RHEA:85027: echinocystate + 2 reduced [NADPH--hemoprotein reductase] + 2 O2 = quillate + 2 oxidized [NADPH--hemoprotein reductase] + 3 H2O + 2 H(+)

Participants:
- echinocystate: CHEBI:234158; formula C30H47O4, charge -1; SMILES CC1(C)CC[C@]2(C(=O)[O-])[C@H](O)C[C@]3(C)C(=CC[C@@H]4[C@@]5(C)CC[C@H](O)C(C)(C)[C@@H]5CC[C@]43C)[C@@H]2C1
- 2 x reduced [NADPH--hemoprotein reductase]: GENERIC:11964; reactive part FMNH2 (CHEBI:57618)
- 2 x O2 [dioxygen]: CHEBI:15379; formula O2, charge 0; SMILES O=O
- quillate: CHEBI:167136; formula C30H45O5, charge -1; SMILES CC1(C)CC[C@]2(C(=O)[O-])[C@H](O)C[C@]3(C)C(=CC[C@@H]4[C@@]5(C)CC[C@H](O)[C@@](C)(C=O)[C@@H]5CC[C@]43C)[C@@H]2C1
- 2 x oxidized [NADPH--hemoprotein reductase]: GENERIC:11965; reactive part FMN (CHEBI:58210)
- 2 x H(+) [hydron]: CHEBI:15378; formula H, charge 1; SMILES [H+]
- 3 x H2O [water]: CHEBI:15377; formula H2O, charge 0; SMILES O
Reaction SMILES (left to right): [H][C@]12CC=C3[C@]4([H])CC(C)(C)CC[C@]4(C(=O)[O-])[C@H](O)C[C@@]3(C)[C@]1(C)CC[C@@]1([H])C(C)(C)[C@@H](O)CC[C@]21C.CC1=C(C)C=C2C(=C1)NC1=C(NC(=O)NC1=O)N2C[C@H](O)[C@H](O)[C@H](O)COP(=O)([O-])[O-].CC1=C(C)C=C2C(=C1)NC1=C(NC(=O)NC1=O)N2C[C@H](O)[C@H](O)[C@H](O)COP(=O)([O-])[O-].O=O.O=O>>[H][C@]12CC=C3[C@]4([H])CC(C)(C)CC[C@]4(C(=O)[O-])[C@H](O)C[C@@]3(C)[C@]1(C)CC[C@]1([H])[C@]2(C)CC[C@H](O)[C@@]1(C)C=O.CC1=C(C)C=C2C(=C1)/N=C1/C(=O)[N-]C(=O)N=C1N2C[C@H](O)[C@H](O)[C@H](O)COP(=O)([O-])[O-].CC1=C(C)C=C2C(=C1)/N=C1/C(=O)[N-]C(=O)N=C1N2C[C@H](O)[C@H](O)[C@H](O)COP(=O)([O-])[O-].[H]O[H].[H]O[H].[H]O[H].[H+].[H+]
Status: approved, chemically balanced.
Cross-references: KEGG R13150

Enzymes curated in Swiss-Prot (1 proteins, 1 organisms):
- Saponaria officinalis (Common soapwort) (Lychnis saponaria): CYP72A984, Echinocystic acid 23-monooxygenase (A0AAW1J8D7; physiological direction left-to-right; experimental; PMID:39043959)

Literature: PMID:36952412, PMID:39043959
